NIR Driven Pd/Cerium Oxide Nano‐Heterojunction for Enhanced Salvaging Sepsis Induced Acute Liver Injury via Reprogramming Redox Homeostasis in Synergy with Inducing Autophagy
NIR Driven Pd/Cerium Oxide Nano‐Heterojunction for Enhanced Salvaging Sepsis Induced Acute Liver Injury via Reprogramming Redox Homeostasis in Synergy with Inducing Autophagy. Tao Qin, et al. Adv Sci (Weinh). 2025 Aug;12(32). PMC12407304, F1

Schematic illustration of the preparation of CP, and the corresponding in vivo therapy of SALI mice model via scavenging intracellular ROS levels, downregulating inflammatory factors expression levels, inducing macrophage M2 polarization, and activating Keap1/Nrf‐2/HO‐1 pathway to reprogram redox homeostasis, induce cellular autophagy, reduce systemic inflammation, and promote liver tissue repair

Candidate Mus musculus genes, from OCR of the figure and alias matching: Cp, oh, Nfe2l2
